Developmental Lineage of Pancreatic Acinar Cells (part 2 of 2)

Organism: Homo sapiens
Source: Reactome R-HSA-9925561

Part of: Developmental Cell Lineages of the Exocrine Pancreas

Steps in order, 3 in all:

3. Pancreatic pro-acinar cell produces pancreatic acinar cell
Pancreatic pro-acinar cells mature into pancreatic acinar cells, the primary cell type responsible for producing and secreting digestive enzymes into the pancreatic ducts (reviewed in Jennings et al. 2015). Along with the downregulation of pluripotency markers NKX6-1 (by gestational week GW10, corresponding to postconception week PCW8), followed by SOX9 (around GW14, corresponding to PCW12), while expression of GATA4 persists, the maturation process involves upregulation of acinar-specific genes (Jennings et al. 2013; Olaniru et al. 2023), many of which encode digestive enzymes (zymogens) such as amylase, lipases, and proteases, and the establishment of the polarized, enzyme-secreting architecture of acinar cells (reviewed in Cleveland et al. 2012). Acinar cells are pyramidal in shape, reaching up to 30 micrometers in apical-to-basal height, with prominent rough endoplasmic reticulum, and numerous secretory, zymogen granules in the apical cytoplasm (reviewed in Cleveland et al. 2012). The polarity of acinar cells is crucial for the directional secretion of digestive enzymes into the pancreatic ducts, as the basal surface is in contact with the blood supply, while the apical surface faces the central lumen of the acinus, which connects with the pancreatic duct (reviewed in Cleveland et al. 2012). A large fraction of acinar cell mRNAs represents transcripts encoding digestive enzymes (reviewed in Cleveland et al. 2012).
Acinar cells in the adult pancreas of mice and humans have been reported to be heterogeneous, with most cells exhibiting a limited proliferative capacity, a fraction of cells (~15% in humans) being binucleated, terminally differentiated acinar cells, and a small percentage showing progenitor-like features, including the expression of SOX9 (Wollny et al. 2016).
Enzymes and additional proteins most frequently used as markers of acinar cells are summarized in the table below titled “Table of markers of pancreatic acinar cells”. The table also includes RNA markers or acinar cells reported in at least three scRNA-seq studies, unless excluded as described below.
Table of markers of pancreatic acinar cells.Marker (protein/RNA)Literature ReferenceCellMarker database – RNA/Protein (Hu et al. 2022)PanglaoDB – RNA (Franzén et al. 2019)AMY2A (protein, RNA)Davis et al. 1986 (protein: acinar cells of adult human pancreas);
Danielsson et al. 2014 (protein: acinar cells of adult human pancreas);
Muraro et al. 2016 (RNA: acinar cells of adult human pancreas);
Li et al. 2016 (RNA: acinar cells of adult human pancreas);
Lawlor et al. 2017 (RNA: acinar cells of adult human pancreas);
Baldan et al. 2019 (protein, RNA: acinar cells of adult human pancreas);
Jiang et al. 2023 (RNA: primary human adult acinar cells);Yes (RNA)NoAMY2B (RNA)Muraro et al. 2016 (RNA: acinar cells of adult human pancreas);
Li et al. 2016 (RNA: acinar cells of adult human pancreas);
Trott et al. 2017 (RNA: hESC-human acinar cells derived in vitro from cultured pancreatic progenitors);
Lawlor et al. 2017 (RNA: acinar cells of adult human pancreas);Yes (RNA)YesANPEP (RNA)Muraro et al. 2016 (RNA: acinar cells of adult human pancreas);
Li et al. 2016 (RNA: acinar cells of adult human pancreas);
Segerstolpe et al. 2016 (RNA: acinar cells of adult human pancreas);
Lawlor et al. 2017 (RNA: acinar cells of adult human pancreas);Yes (RNA)YesAQP8 (protein, RNA)Burghardt et al. 2003 (protein: acinar cells of adult human pancreas);
Danielsson et al. 2014 (protein: acinar cells of adult human pancreas);
Muraro et al. 2016 (RNA: acinar cells of adult human pancreas);
Li et al. 2016 (RNA: acinar cells of adult human pancreas);
Doke et al. 2023 (RNA: acinar cells of adult human pancreas);Yes (RNA)NoBHLHA15 (protein, RNA)Danielsson et al. 2014 (protein: acinar cells of adult human pancreas);
Baldan et al. 2019 (RNA: acinar cells of adult human pancreas);
Jiang et al. 2023 (RNA: primary human adult acinar cells);NoNoCEL (protein, RNA)Danielsson et al. 2014 (protein: acinar cells of adult human pancreas);
Kahraman et al. 2022 (protein: acinar cells of adult human pancreas);
Reuss et al. 2006 (RNA: acinar cells of adult human pancreas);
Muraro et al. 2016 (RNA: acinar cells of adult human pancreas);
Li et al. 2016 (RNA: acinar cells of adult human pancreas);
Lawlor et al. 2017 (RNA: acinar cells of adult human pancreas);
Ellison et al. 2020 (RNA: postnatal human pancreas from healthy donors of various ages);
Jiang et al. 2023 (RNA: primary human adult acinar cells);
Doke et al. 2023 (RNA: acinar cells of adult human pancreas);Yes (RNA)YesCELA2A (protein, RNA)Esteghamat et al. 2019 (protein: acinar cells of adult human pancreas);
Muraro et al. 2016 (RNA: acinar cells of adult human pancreas);
Li et al. 2016 (RNA: acinar cells of adult human pancreas);Yes (RNA)YesCELA3A (RNA)Muraro et al. 2016 (RNA: acinar cells of adult human pancreas);
Li et al. 2016 (RNA: acinar cells of adult human pancreas);
Lawlor et al. 2017 (RNA: acinar cells of adult human pancreas);
Doke et al. 2023 (RNA: acinar cells of adult human pancreas);Yes (RNA)YesCELA3B (protein, RNA)Danielsson et al. 2014 (protein: acinar cells of adult human pancreas);
Muraro et al. 2016 (RNA: acinar cells of adult human pancreas);
Li et al. 2016 (RNA: acinar cells of adult human pancreas);
Lawlor et al. 2017 (RNA: acinar cells of adult human pancreas);
Doke et al. 2023 (RNA: acinar cells of adult human pancreas);
Jiang et al. 2023 (RNA: primary human adult acinar cells);
Uhlig et al. 2023 (protein: acinar cells of adult human pancreas);Yes (RNA)YesCLPS (RNA)Muraro et al. 2016 (RNA: acinar cells of adult human pancreas);
Li et al. 2016 (RNA: acinar cells of adult human pancreas);
Lawlor et al. 2017 (RNA: acinar cells of adult human pancreas);
Doke et al. 2023 (RNA: acinar cells of adult human pancreas);Yes (RNA)YesCPA1 (protein, RNA)Jennings et al. 2013 (protein: human fetal pancreas at GW14);
Danielsson et al. 2014 (protein: acinar cells of adult human pancreas);
Muraro et al. 2016 (RNA: acinar cells of adult human pancreas);
Li et al. 2016 (RNA: acinar cells of adult human pancreas);
Lawlor et al. 2017 (RNA: acinar cells of adult human pancreas);
Trott et al. 2017 (RNA: hESC-human acinar cells derived in vitro from cultured pancreatic progenitors);
Villani et al. 2019 (protein, RNA: human fetal pancreas at GW17);
Baldan et al. 2019 (protein, RNA: acinar cells of adult human pancreas);
Ellison et al. 2020 (RNA: postnatal human pancreas from healthy donors of various ages);
Olaniru et al. 2023 (RNA: human fetal pancreas GW12, GW15, GW18, GW20);
Jiang et al. 2023 (RNA: primary human adult acinar cells);
Ishimoto-Namiki et al. 2023 (protein: acinar cells of adult human pancreas);
Doke et al. 2023 (RNA: acinar cells of adult human pancreas);Yes (RNA)YesCPA2 (protein, RNA)Muraro et al. 2016 (RNA: acinar cells of adult human pancreas);
Li et al. 2016 (RNA: acinar cells of adult human pancreas);
Segerstolpe et al. 2016 (RNA: acinar cells of adult human pancreas);
Lawlor et al. 2017 (RNA: acinar cells of adult human pancreas);
Doke et al. 2023 (RNA: acinar cells of adult human pancreas);
Ishimoto-Namiki et al. 2023 (protein: acinar cells of adult human pancreas);Yes (RNA)YesCPB1 (protein, RNA)Danielsson et al. 2014 (protein: acinar cells of adult human pancreas);
Muraro et al. 2016 (RNA: acinar cells of adult human pancreas);
Li et al. 2016 (RNA: acinar cells of adult human pancreas);
Lawlor et al. 2017 (RNA: acinar cells of adult human pancreas);
Doke et al. 2023 (RNA: acinar cells of adult human pancreas);Yes (RNA)YesCTRB1 (RNA)Muraro et al. 2016 (RNA: acinar cells of adult human pancreas);
Li et al. 2016 (RNA: acinar cells of adult human pancreas);
Segerstolpe et al. 2016 (RNA: acinar cells of adult human pancreas);
Lawlor et al. 2017 (RNA: acinar cells of adult human pancreas);
Doke et al. 2023 (RNA: acinar cells of adult human pancreas);Yes (RNA)YesCTRB2 (RNA)Muraro et al. 2016 (RNA: acinar cells of adult human pancreas);
Li et al. 2016 (RNA: acinar cells of adult human pancreas);
Segerstolpe et al. 2016 (RNA: acinar cells of adult human pancreas);
Lawlor et al. 2017 (RNA: acinar cells of adult human pancreas);
Doke et al. 2023 (RNA: acinar cells of adult human pancreas);Yes (RNA)YesCTRC (protein, RNA)Baldan et al. 2019 (protein, RNA: acinar cells of adult human pancreas);
Muraro et al. 2016 (RNA: acinar cells of adult human pancreas);
Li et al. 2016 (RNA: acinar cells of adult human pancreas);
Lawlor et al. 2017 (RNA: acinar cells of adult human pancreas);
Ellison et al. 2020 (RNA: postnatal human pancreas from healthy donors of various ages);
Doke et al. 2023 (RNA: acinar cells of adult human pancreas);Yes (RNA)YesCTRL (protein, RNA)Danielsson et al. 2014 (protein: acinar cells of adult human pancreas);
Muraro et al. 2016 (RNA: acinar cells of adult human pancreas);
Li et al. 2016 (RNA: acinar cells of adult human pancreas);Yes (RNA)NoFGL1 (RNA)Muraro et al. 2016 (RNA: acinar cells of adult human pancreas);
Li et al. 2016 (RNA: acinar cells of adult human pancreas);
Doke et al. 2023 (RNA: acinar cells of adult human pancreas);Yes (RNA)NoGATA4 (protein, RNA)Karafin et al. 2009 (protein: acinar cells of human fetal – GW13 to GW18 - and adult pancreas);
Jennings et al. 2013 (protein: human fetal pancreas at GW14);
Muraro et al. 2016 (RNA: acinar cells of adult human pancreas);NoNoGNMT (protein)Yeo and Wagner 1994 (protein: acinar cells of adult human pancreas);
Danielsson et al. 2014 (protein: acinar cells of adult human pancreas);NoNoGP2 (protein, RNA)Danielsson et al. 2014 (protein: acinar cells of adult human pancreas);
Muraro et al. 2016 (RNA: acinar cells of adult human pancreas);
Li et al. 2016 (RNA: acinar cells of adult human pancreas);
Lawlor et al. 2017 (RNA: acinar cells of adult human pancreas);
Villani et al. 2019 (protein, RNA: human fetal pancreas at GW17);
Baldan et al. 2019 (protein, RNA: acinar cells of adult human pancreas);
Ishimoto-Namiki et al. 2023 (protein: acinar cells of adult human pancreas);
Doke et al. 2023 (RNA: acinar cells of adult human pancreas);Yes (RNA)NoIGFBP2 (RNA)Muraro et al. 2016 (RNA: acinar cells of adult human pancreas);
Segerstolpe et al. 2016 (RNA: acinar cells of adult human pancreas);
Doke et al. 2023 (RNA: acinar cells of adult human pancreas);NoNoKLK1 (protein, RNA)Wolf et al. 1998 (protein: acinar cells of adult human pancreas);
Muraro et al. 2016 (RNA: acinar cells of adult human pancreas);
Li et al. 2016 (RNA: acinar cells of adult human pancreas);
Doke et al. 2023 (RNA: acinar cells of adult human pancreas);Yes (RNA)YesLDHB (RNA)Muraro et al. 2016 (RNA: acinar cells of adult human pancreas);
Segerstolpe et al. 2016 (RNA: acinar cells of adult human pancreas);
Doke et al. 2023 (RNA: acinar cells of adult human pancreas);NoNoLGALS2 (RNA)Muraro et al. 2016 (RNA: acinar cells of adult human pancreas);
Li et al. 2016 (RNA: acinar cells of adult human pancreas);
Segerstolpe et al. 2016 (RNA: acinar cells of adult human pancreas);
Doke et al. 2023 (RNA: acinar cells of adult human pancreas);Yes (RNA)YesLYZ (RNA)Muraro et al. 2016 (RNA: acinar cells of adult human pancreas);
Li et al. 2016 (RNA: acinar cells of adult human pancreas);
Segerstolpe et al. 2016 (RNA: acinar cells of adult human pancreas);
Doke et al. 2023 (RNA: acinar cells of adult human pancreas);Yes (RNA)YesPDIA2 (protein, RNA)Desilva et al. 1997 (protein: acinar cells of adult human pancreas);
Danielsson et al. 2014 (protein: acinar cells of adult human pancreas);
Li et al. 2016 (RNA: acinar cells of adult human pancreas);
Doke et al. 2023 (RNA: acinar cells of adult human pancreas);Yes (RNA)NoPLA2G1B (protein, RNA)Danielsson et al. 2014 (protein: acinar cells of adult human pancreas);
Muraro et al. 2016 (RNA: acinar cells of adult human pancreas);
Li et al. 2016 (RNA: acinar cells of adult human pancreas);
Lawlor et al. 2017 (RNA: acinar cells of adult human pancreas);
Doke et al. 2023 (RNA: acinar cells of adult human pancreas);
Yes (RNA)YesPNLIP (protein, RNA)Danielsson et al. 2014 (protein: acinar cells of adult human pancreas);
Muraro et al. 2016 (RNA: acinar cells of adult human pancreas);
Li et al. 2016 (RNA: acinar cells of adult human pancreas);
Lawlor et al. 2017 (RNA: acinar cells of adult human pancreas);
Doke et al. 2023 (RNA: acinar cells of adult human pancreas);
Jiang et al. 2023 (RNA: primary human adult acinar cells);Yes (RNA)YesPNLIPRP1 (RNA)Muraro et al. 2016 (RNA: acinar cells of adult human pancreas);
Li et al. 2016 (RNA: acinar cells of adult human pancreas);
Lawlor et al. 2017 (RNA: acinar cells of adult human pancreas);
Doke et al. 2023 (RNA: acinar cells of adult human pancreas);Yes (RNA)YesPNLIPRP2 (protein, RNA)Heller et al. 2010 (protein: acinar cells of adult human pancreas);
Muraro et al. 2016 (RNA: acinar cells of adult human pancreas);
Li et al. 2016 (RNA: acinar cells of adult human pancreas);Yes (RNA)NoPRSS1 (protein, RNA)Danielsson et al. 2014 (protein: acinar cells of adult human pancreas);
Segerstolpe et a. 2016 (RNA: acinar cells of adult human pancreas);
Muraro et al. 2016 (RNA: acinar cells of adult human pancreas);
Li et al. 2016 (RNA: acinar cells of adult human pancreas);
Lawlor et al. 2017 (RNA: acinar cells of adult human pancreas);
Ellison et al. 2020 (RNA: postnatal human pancreas from healthy donors of various ages);
Olaniru et al. 2023 (RNA: human fetal pancreas GW12, GW15, GW18, GW20);
Doke et al. 2023 (RNA: acinar cells of adult human pancreas);Yes (RNA)YesPRSS2 (RNA)Li et al. 2016 (RNA: acinar cells of adult human pancreas);
Jiang et al. 2023 (RNA: primary human adult acinar cells);
Doke et al. 2023 (RNA: acinar cells of adult human pancreas);Yes (RNA)YesPRSS3 (RNA)Segerstolpe et a. 2016 (RNA: acinar cells of adult human pancreas);
Muraro et al. 2016 (RNA: acinar cells of adult human pancreas);
Li et al. 2016 (RNA: acinar cells of adult human pancreas);
Trott et al. 2017 (RNA: hESC-human acinar cells derived in vitro from cultured pancreatic progenitors);
Doke et al. 2023 (RNA: acinar cells of adult human pancreas);Yes (RNA)YesPRSS3P2 (RNA)Muraro et al. 2016 (RNA: acinar cells of adult human pancreas);
Li et al. 2016 (RNA: acinar cells of adult human pancreas);
Segerstolpe et al. 2016 (RNA: acinar cells of adult human pancreas);Yes (RNA)NoPTF1A (protein, RNA)Muraro et al. 2016 (RNA: acinar cells of adult human pancreas);
Segerstolpe et a. 2016 (RNA: acinar cells of adult human pancreas);
Calvani et al. 2019 (protein: acinar cells of pediatric human pancreas);
Jiang et al. 2023 (RNA: primary human adult acinar cells);NoYesRBPJL (RNA)Segerstolpe et a. 2016 (RNA: acinar cells of adult human pancreas);
Baldan et al. 2019 (RNA: acinar cells of adult human pancreas);
Jiang et al. 2023 (RNA: primary human adult acinar cells);NoYesREG1A (protein, RNA)Lechene de la Porte 1986 (protein: acinar cells of adult human pancreas);
Kimura et al. 1992 (protein, RNA: acinar cells of adult human pancreas);
Danielsson et al. 2014 (protein: acinar cells of adult human pancreas);
Muraro et al. 2016 (RNA: acinar cells of adult human pancreas);
Li et al. 2016 (RNA: acinar cells of adult human pancreas);
Segerstolpe et a. 2016 (RNA: acinar cells of adult human pancreas);
Lawlor et al. 2017 (RNA: acinar cells of adult human pancreas);
Doke et al. 2023 (RNA: acinar cells of adult human pancreas);Yes (RNA)YesREG1B (RNA)Muraro et al. 2016 (RNA: acinar cells of adult human pancreas);
Li et al. 2016 (RNA: acinar cells of adult human pancreas);
Segerstolpe et a. 2016 (RNA: acinar cells of adult human pancreas);
Lawlor et al. 2017 (RNA: acinar cells of adult human pancreas);
Doke et al. 2023 (RNA: acinar cells of adult human pancreas);Yes (RNA)YesREG3A (RNA)Muraro et al. 2016 (RNA: acinar cells of adult human pancreas);
Li et al. 2016 (RNA: acinar cells of adult human pancreas);
Segerstolpe et a. 2016 (RNA: acinar cells of adult human pancreas);
Doke et al. 2023 (RNA: acinar cells of adult human pancreas);Yes (RNA)YesREG3G (RNA)Muraro et al. 2016 (RNA: acinar cells of adult human pancreas);
Li et al. 2016 (RNA: acinar cells of adult human pancreas);
Doke et al. 2023 (RNA: acinar cells of adult human pancreas);Yes (RNA)NoRNASE1 (protein, RNA)Peracaula et al. 2000 (RNA: acinar cells of adult human pancreas);
Muraro et al. 2016 (RNA: acinar cells of adult human pancreas); Li et al. 2016 (RNA: acinar cells of adult human pancreas);
Segerstolpe et al. 2016 (RNA: acinar cells of adult human pancreas);
Doke et al. 2023 (RNA: acinar cells of adult human pancreas);Yes (RNA)YesSDC4 (RNA)Muraro et al. 2016 (RNA: acinar cells of adult human pancreas);
Li et al. 2016 (RNA: acinar cells of adult human pancreas);
Segerstolpe et al. 2016 (RNA: acinar cells of adult human pancreas);Yes (RNA)NoSERPINA4 (protein, RNA)Wolf et al. 1998 (protein: acinar cells of adult human pancreas);
Li et al. 2016 (RNA: acinar cells of adult human pancreas);Yes (RNA)NoSERPINI2 (RNA)Muraro et al. 2016 (RNA: acinar cells of adult human pancreas);
Li et al. 2016 (RNA: acinar cells of adult human pancreas);
Lawlor et al. 2017 (RNA: acinar cells of adult human pancreas);
Doke et al. 2023 (RNA: acinar cells of adult human pancreas);Yes (RNA)NoSGK1 (RNA)Muraro et al. 2016 (RNA: acinar cells of adult human pancreas);
Li et al. 2016 (RNA: acinar cells of adult human pancreas);
Doke et al. 2023 (RNA: acinar cells of adult human pancreas);Yes (RNA)NoSPINK1 (protein, RNA)Danielsson et al. 2014 (protein: acinar cells of adult human pancreas);
Muraro et al. 2016 (RNA: acinar cells of adult human pancreas);
Li et al. 2016 (RNA: acinar cells of adult human pancreas);
Segerstolpe et a. 2016 (RNA: acinar cells of adult human pancreas);
Ellison et al. 2020 (RNA: postnatal human pancreas from healthy donors of various ages);
Olaniru et al. 2023 (RNA: human fetal pancreas GW12, GW15, GW18, GW20);
Doke et al. 2023 (RNA: acinar cells of adult human pancreas);Yes (RNA)YesSYCN (protein, RNA)Danielsson et al. 2014 (protein: acinar cells of adult human pancreas);
Li et al. 2016 (RNA: acinar cells of adult human pancreas);
Lawlor et al. 2017 (RNA: acinar cells of adult human pancreas);
Baldan et al. 2019 (RNA: acinar cells of adult human pancreas);
Doke et al. 2023 (RNA: acinar cells of adult human pancreas);Yes (RNA)YesTMEM97 (RNA)Muraro et al. 2016 (RNA: acinar cells of adult human pancreas);
Li et al. 2016 (RNA: acinar cells of adult human pancreas);
Doke et al. 2023 (RNA: acinar cells of adult human pancreas);Yes (RNA)No
AMY2A and AMY2B are pancreatic alpha amylases that catalyze endohydrolysis of (1->4)-alpha-D-glucosidic linkages in polysaccharides containing three or more (1->4)-alpha-linked D-glucose units (Bolognini et al. 2024). AMY2A and AMY2B are not detected in human fetal pancreas at gestational week 17 (GW17), indicating that these are late markers of acinar cell differentiation (Villani et al. 2019).
ANPEP (Aminopeptidase N), reported to be a marker of acinar cells of human adult pancreas by scRNA-seq (Li et al. 2016, Muraro et al. 2016, Segerstolpe et al. 2016, Lawlor et al. 2017), was reported to be a specific protein marker of the apical region of rabbit acinar cells in submaxillary and parotid glands and pancreas, and the brush border of jejunum and colon absorbing cells (Gorvel et al. 1985).
AQP8 water channel is evolutionarily conserved and confined to the apical pole of acinar cells (Burghardt et al. 2003). AQP8, initially isolated from rat pancreas, contributes to the osmotic permeability of acinar cells, however no obvious defect was noted in pancreatic function in Aqp8 knockout mice (reviewed in Burghardt et al. 2006).
BHLHA15 (MIST1) is an evolutionarily conserved basic helix-loop-helix transcription factor identified as a marker of human pancreatic acinar cells at both mRNA (Baldan et al. 2019, Jiang et al. 2023) and protein (Danielsson et al. 2014) levels. BHLHA15 is required for organization of the exocrine pancreas and acinar cell function (Pin et al. 2001, Zhu et al. 2004, Garside et al. 2010). Transcription factors PTF1A and RBPJL, which function as a complex, are essential for maturation and maintenance of acinar cells and regulate transcription of many digestive enzymes (reviewed in Jin and Xiang 2019).
CEL (bile salt activated lipase, also known as carboxyl-ester lipase) is a well-established marker of pancreatic acinar cells at both protein (Danielsson et al. 2014, Kahraman et al. 2022) and mRNA levels (Reuss et al. 2006, Li et al. 2016, Muraro et al. 2016, Ellison et al. 2020, Jiang et al. 2023, Doke et al. 2023). Pathogenic CEL mutations are associated with MODY8 (maturity onset diabetes of the young, type 8), characterized by childhood-onset exocrine pancreas dysfunction, followed by diabetes in adulthood, the diabetes likely initiated by transfer of mutated CEL proteins from acinar to beta cells (Kahraman et al. 2022).Another digestive lipase produced and secreted by pancreatic acinar cells is PNLIP (Pancreatic triacylglycerol lipase, also known as PTL), which is secreted in complex with its cofactor CLPS (Colipase). CLPS prevents PNLIP from being washed out and inactivated by bile salts (van Tilbeurgh et al. 1992, reviewed in Lowe 2002). Two other digestive pancreatic lipases synthesized and secreted by acinar cells are pancreatic lipase related proteins PNLIPRP1 (PLRP1) and PNLIPRP2 (PLRP2), which have a high degree of sequence and structural homology with PNLIP (reviewed in Lowe 2002). PNLIP performs the majority of dietary lipid digestion by hydrolyzing 50-70% of triacylglycerols from food (reviewed in Yadav and Paul 2024). PNLIPRP1 lacks detectable lipase activity in humans and mays serve as an inhibitor of digestion of dietary triacylglycerols (Berton et al. 2009). PNLIPRP2 is essential for lipid digestion as it has a broader substrate specificity than PNLIP, so it digests phospholipids and galactolipids in addition to triacylglycerols, which is especially important in infants (reviewed in Lowe 2000, He et al. 2020, and Yadav and Paul 2024). PLA2G1B (Phospholipase A2, also known as Group 1B phospholipase A2 or PLA2) is a digestive phospholipase produced by pancreatic acinar cells that hydrolyzes the ester bond between the fatty acyl moiety and the sn-2 position of the phospholipid glycerol backbone, and is implicated in cardiometabolic disease, anti-helminth defense, and cancer (reviewed in Hui 2019).
Acinar cells of the pancreas produce a number of proteases with digestive function in the intestine, where they hydrolyze food protein, and these proteases are used as highly specific acinar cell markers (reviewed in Weiss et al. 2020). Acinar digestive proteases are produced as inactive precursor proteins that are, after transition through endoplasmic reticulum and the Golgi apparatus, packaged in zymogen granules (reviewed in Weiss et al. 2020). Pancreatic acinar cell digestive proteases include trypsins PRSS1 (Trypsin-1), PRSS2 (Trypsin-2), and PRSS3 (Trypsin-3) (reviewed in Sahin-Tóth et al. 2005, Mössner et al. 2010, Weiss et al. 2020), chymotrypsins CTRB1 (Chymotrypsin-B), CTRB2 (Chymotrypsin-B2), CTRC (Chymotrypsin-C), and CTRL (Chymotrypsin-like protease CTRL-1) (Eiseler et al. 2023, reviewed in Mössner et al. 2010, Weiss et al. 2020), chymotrypsin-like elastases CELA2A, CELA3A, and CELA3B (Esteghamat et al. 2019, reviewed in Mössner et al. 2010, Weiss et al. 2020), and carboxypeptidases CPA1, CPA2, and CPB1 (Szmola et al. 2011). PRSS3P2, a putative trypsin-6 identified as an RNA marker of pancreatic acinar cells by multiple scRNA-seq studies, may actually be a pseudogene (Rygiel et al. 2015). CELA2A (elastase IIA) is frequently described in the literature as human elastase 1 activity in the pancreas, which can easily be mistaken for CELA1, an elastase that is not expressed in the human pancreas (Talas et al. 2000). CELA2A may have additional roles outside the exocrine pancreas and digestion (Esteghamat et al. 2019). CELA2B is not catalytically active (Szepessy and Sahin-Tóth 2006) and while it may be expressed in the human pancreatic acinar cells (Muraro et al. 2016), its it is not annotated as a marker. Chymotrypsin-like proelastases and procarboxypeptidases were reported to form complexes in zymogen granules which stabilizes the inhibitory activation peptide of procarboxypeptidases, increases zymogen stability, and controls activation of these proteases (Szabó et al. 2016, Párniczky et al. 2016). CTRB1 and CTRB2 share high sequence identity (~96%). Although there are multiple studies reporting immunohistochemical characterization of chymotrypsinogen in human pancreatic acinar cells, these studies do not distinguish between chymotrypsinogen family members, and these markers are therefore annotated at the mRNA level only. SPINK1 (Serine protease inhibitor Kazal-type 1, also known as Pancreatic secretory trypsin inhibitor or PSTI) prevents damage to pancreatic acinar cells by inhibiting autodigestion via a small amount of trypsinogen that gets converted into active trypsin intracellularly (reviewed in Hirota et al. 2006). Another protease produced by pancreatic acinar cells is KLK1 (Kallikrein-1, also known as Tissue kallikrein), a serine proteinase that produces vasoactive kinin peptides (Wolf et al. 1998, reviewed in Chao and Chao 1995). Pancreatic acinar cells also produce SERPINA4 (Kallistatin) (Wolf et al. 1998: protein; Li et al. 2016: RNA), an inhibitor of kallikrein proteinase activity (reviewed in Chao and Chao 1995). SERPINI2 (also known as Pancpin or ZG-46p) was demonstrated in mouse and rat to localize to zymogen granules of pancreatic acinar cells (Chen et al. 1997, Schmidt et al. 2000, Loftus et al. 2005) and act to inhibit pancreatic elastase(s) and chymotrypsin(s) (Higgins et al. 2017). SERPINI2 is downregulated in human pancreatic cancer (Ozaki et al. 1998), and Serpini2-knockout mice exhibit acinar cell apoptosis and pancreatic insufficiency (Loftus et al. 2005).
GNMT (Glycine N-methyltransferase) is a protein marker of pancreatic acinar cells and has been implicated in reducing oxidative stress and detoxifying environmental carcinogens (reviewed in Chen et al. 2019).
RNASE1, also known as a pancreatic-type ribonuclease, is a digestive enzyme produced and secreted by the pancreatic acinar cells (Peracaula et al. 2000), and to a lesser extent produced in other tissues (Futami et al. 1997). While its main function is thought to be digestion of dietary RNAs, its high efficiency in digesting double-stranded RNAs (dsRNAs) is thought to contribute to host defense (Sorrentino et al. 2003).
Transcripts of several secreted proteins with paracrine and/or endocrine activity have been reproducibly identified as markers of adult human pancreatic acinar cells by scRNA-seq: FGL1 (Fibrinogen-like protein 1) (function reviewed in Qian et al. 2021), which can act as an inhibitor of T-cell activation and also promote growth of hepatocytes, IGFBP2 (Insulin-like growth factor-binding protein 2), which plays a role in insulin resistance and metabolic status (function reviewed in Haywood et al. 2019) and the REG family (regenerating proteins family), also known as lithostathines, REG1A, REG1B, REG3A, and REG3G, which play a role in pancreas regeneration, and also have immuno-regulatory and antimicrobial functions (reviewed in Sun, Wang et al. 2021). REG1A has also been identified as a protein marker or pancreatic acinar cells (Lechene de la Porte et al. 1986, Kimura et al. 1992, Danielsson et al. 2014). REG proteins are thought to be constitutively synthesized by pancreatic acinar cells and upregulated during acute and chronic pancreatitis, where they were implicated in playing a protective role by reducing proliferation and migration of human pancreatic stellate cells, thus promoting resolution of stellate cell-mediated fibrosis of the pancreas (Li et al. 2011). Contradictory to the findings in human pancreatic stellate cells, Reg proteins were reported to stimulate the activation of mouse steallate cells and inflammation, with deficiency in Reg proteins promoting remission of chronic pancreatitis (Chen et al. 2023). LGALS2 (Galectin-2), whose transcript was identified as an RNA marker of pancreatic acinar cells by scRNA-seq, is a protein secreted by epithelial cells that contributes to the integrity of epithelium along the gastrointestinal tract, with implied involvement in inflammation, immune response, and apoptosis (reviewed in Negedu et al. 2022). The RNA of LYZ (Lysozyme C), a protein secreted by multiple tissues, including gastrointestinal tract, where it may play digestive and antimicrobial roles (reviewed in Qasba and Kumar 1997), was identified as a marker of pancreatic acinar cells by scRNAseq.
GP2 (Glycoprotein 2) is a protein expressed on the inner surface of zymogen granules in pancreatic acinar cells and may play a role in digestive enzyme storage, sorting, and secretion (reviewed in Lin et al. 2021). SYCN (Syncollin) is a protein attached to the luminal surface of zymogen granules in pancreatic acinar cells (Hodel et al. 2001, Wäsle et al. 2005) that is, based on a mouse study, required for efficient zymogen granule exocytosis (Wäsle et al. 2005). SYCN and GP2 were reported to interact, and their complex was proposed to play a role in signal transduction across the zymogen granule membrane (Kalus set al. 2002). PDIA2 (Protein disulfide-isomerase A2) is a pancreas-specific protein disulfide isomerase (PDIP) expressed in pancreatic acinar cells (Desilva et al. 1997, Danielsson et al. 2014) where it interacts with digestive enzymes in the endoplasmic reticulum and assists with the proper folding of the proenzymes (Fujimoto et al. 2018).
TMEM97 (Sigma intracellular receptor 2, also known as S2R or Transmembrane protein 97), identified as an RNA marker of adult human pancreatic acinar cells by scRNA-seq, is involved in cholesterol trafficking between the cellular membranes (reviewed in Zeng et al. 2020). One of the roles of SGK1 (Serine/threonine-protein kinase Sgk1), identified as an RNA marker of adult human pancreatic acinar cells by scRNA-seq, is the regulation of transport across cell membranes through direct phosphorylation of transport proteins, other transport regulating kinases, and membrane proteins (reviewed in Lang et al. 2014). SDC4 (Syndecan-4), identified as an RNA marker of adult human pancreatic acinar cells by scRNA-seq, is a ubiquitous cell surface proteoglycan involved in many cellular processes such as proliferation, migration, mechanotransduction, endocytosis, and formation of exosomes and exocytosis (reviewed in Elfenbein and Simons 2013).
Several potential RNA markers of acinar cells identified in multiple scRNA-seq studies have not been annotated as they have been associated with pathological conditions such as neoplastic transformation and inflammation. Members of the aldo-keto reductase (reviewed in Penning 2015) family 1, AKR1C2 and AKR1C3, which catalyze NADPH-dependent reduction of ketosteroids to hydroxysteroids, were reported to be markers of human pancreatic acinar cells by scRNA-seq (Li et al. 2016, Muraro et al. 2016, Segerstople et al. 2016, Doke et al. 2023). AKR1C3 (Chang et al. 2013) protein expression is associated with neoplastic lesions of the pancreas and not observed in the normal tissue by immunohistochemistry. ALB (albumin) transcript was reported to be differentially expressed in adult human pancreatic acinar cells by scRNA-seq (Li et al. 2016, Muraro et al. 2016, Lawlor et al. 2017, Doke et al. 2023), and to be expressed in at least 50% of normal human acinar cells by RNA in situ hybridization (Lin et al. 2018). ALB expression has been reported to be a marker of neoplastic transformation of acinar cells in humans (Askan et al. 2016) and trans-differentiation of acinar cells to hepatocytes in rats (Lardon et al. 2004), or replacement of acinar cells with hepatocytes, which can be triggered by copper deficiency (Rao et al. 1989, Reddy et al. 1991, Rao et al. 1996). ALDOB (Fructose-bisphosphate aldolase B), reported to be a marker of adult human pancreas acinar cells by scRNA-seq (Li et al. 2016, Muraro et al. 2016, Segerstolpe et al. 2016) but not in earlier studies. Protein expression in the exocrine pancreas had not been examined. ALDOB is known as the human liver aldolase (Santamaria et al. 2000). GSTA1, GSTA2, and MGST1 glutathione S-transferases reported as RNA markers of adult human pancreatic acinar cells (Muraro et al. 2016, Li et al. 2016, Segerstolpe et al. 2016, Doke et al. 2023) are known to be most highly expressed in human liver (Rohrdanz et al. 1992, Mulder et al. 1996, Estonius et al. 1999). Expression of ALDOB, GSTA1, GSTA2, and MGST1 in the acinar cells may be linked to pathological processes that link acinar cells to hepatocytes, as in the case with ALB. NMES1 (C15ORF48) gene encodes a protein, also known as MOCCI (Modulator of cytochrome C oxidase during Inflammation) that is activated during inflammation and infection when it can replace the cytochrome C oxidase Complex IV subunit NDUFA4 (Lee et al. 2021) and is also implicated in autophagy (Takakura et al. 2024). NMES1 gene also encodes miR-147b, which targets NDUFA4 mRNA (Lee et al. 2021). While NMES1 mRNA was reported to not be detected in adult human pancreas by northern blot (Zhou et al. 2002), three scRNA-seq studies reported NMES1 as a marker of adult pancreatic acinar cells (Li et al. 2016, Muraro et al. 2016, Segerstolpe et al. 2016, Doke et al. 2023). CXCL17 and IL32 are pro-inflammatory cytokines whose transcripts have been repeatedly reported in scRNA-seq studies as markers of adult human pancreatic acinar cells (Li et al. 2016, Muraro et al. 2016, Segerstolpe et al. 2016, Doke et al. 2023). By immunoblotting, CXCL17 is not expressed in normal human pancreatic tissue and is elevated in pancreatic neoplasia (Hiraoka et al. 2011). By immunohistochemistry, IL32 expression increases in pancreatitis and neoplasia (Nishida et al. 2009). Other genes involved in regulation of inflammation and oxidative stress whose transcripts have been identified as markers of pancreatic acinar cells include DUOXA2 (Dual oxidase maturation factor 2) (Li et al. 2016, Segerstolpe et al. 2016, Doke et al. 2023), previously reported to be induced by IFNG in pancreatic cancer cells (Wu et al. 2011), NUPR1 (Nuclear protein 1) (Muraro et al. 2016, Li et al. 2016, Segerstolpe et al. 2016, Doke et al. 2023), previously reported to be induced in acinar cells during chronic pancreatitis (Motoo et al. 2001), PTGR1 (Prostaglandin reductase 1) (Muraro et al. 2016, Li et al. 2016, Doke et al. 2023), whose overexpression is associated with poor survival in pancreatic cancer (reviewed in Wang et al. 2021), and SOD2 (Superoxide dismutase [Mn], mitochondrial (Muraro et al. 2016, Li et al. 2016, Segerstolpe et al. 2016), reported to be expressed at the protein level in both acinar, but more prominently in ductal cells (Vrzgula et al. 2024). PDZK1IP1 (MAP17) mRNA was identified as a marker of pancreatic acinar cells by scRNA-seq (Muraro et al. 2016, Segerstolpe et al. 2016, Doke et al. 2023). PDZK1IP1 is a single-pass membrane protein that increases the production of reactive oxygen species (ROS) (reviewed in Carnero et al. 2012, García-Heredia and Carnero 2018) and is overexpressed in pancreatic cancer (Du et al. 2022). While MUC1 RNA is a marker of pancreatic acinar cells by scRNA-seq and RNA in situ hybridization (please refer to the table above), MUC1 protein is usually undetectable or detectable at a very low level in normal acini (Nicoletti et al. 2023). MUC1 localizes to the apical membrane of epithelial cells and is thought to respond to the loss of homeostasis in the barrier epithelium, regulating proliferative, inflammatory and remodeling responses (reviewed in Kufe 2022).
Inputs: pancreatic pro-acinar cell
Outputs: pancreatic acinar cell
References, PMID: 25304492, 36513063, 30130629, 3550781, 35058633, 1522902, 16184191, 25546417, 1329668, 8278367, 31358993, 30470852, 734245, 7657125, 27989643, 37760554, 34281249, 32658084, 15185290, 23630303, 8964419, 9243181, 35090421, 14983512, 11389693, 9624529, 19386602, 38718846, 12454260, 34421612, 11099796, 20860757, 36300619, 27425386, 37500741, 26395141, 2424823, 36230728, 32618614, 16868672, 24228104, 16029158, 9072045, 22743232, 11002220, 30392760, 27864352, 27358403, 30003964, 30858455, 37949771, 8931988, 26691212, 37425649, 27923766, 33837217, 9826127, 36613785, 10620133, 15462671, 10383892, 16327289, 37898119, 38296961, 26486891, 31170416, 12965870, 22465409, 2470253, 11508662, 9150428, 8598105, 15024058, 20955708, 29746696, 2853816, 25613900, 19918328, 2857112, 17048046, 27693023, 38989758, 21525756, 34861888, 24417516, 23970415, 1525759, 2007367, 12209954, 21321110, 29079172, 38081381, 9307874, 12801959, 11696558, 28591650, 39232174, 36815573, 22450367, 27999401, 11853552, 21098023, 32987285, 16719910, 37379306, 19824014, 10825295, 34526102, 11481320, 10095775, 16865281, 30951143, 31631582, 9115635, 20514540, 27667667, 10970798, 16425382, 32668577, 12939146, 20599950, 29650022, 30315102, 25546435